ZNF490 (Homo sapiens): relations recorded in Comparative Toxicogenomics Database
Gene-to-gene relations here were derived automatically, often by joining two papers through a shared chemical. They need not mean that one gene acts on the other.

ZNF490 has its state changed by AQP7 [PMID 11972053, 32406909]; AQP9 [PMID 11972053, 19341753, 32406909]; AS3MT [PMID 28537708, 32406909]; CTSL [PMID 23968587, 32406909]; GSTO1 [PMID 16930657, 32406909]; PNP [PMID 12928150, 19248796, 32406909]; SLCO1B1 [PMID 16479312, 32406909].
ZNF490 is affected by 2,3,7,8-tetrachlorodibenzodioxine [PMID 22903824]; Lactic Acid [PMID 30851411]; Licochalcone B [PMID 33647349]; N(alpha)-methyl-L-tryptophan [PMID 31054353]; acrylamide [PMID 32763439]; aristolochic acid A [PMID 33212167]; arsenite(3-) [PMID 32406909]; copper(II) sulfate [PMID 19549813]; iron dichloride [PMID 35984750]; ozone [PMID 35430440]; paracetamol [PMID 26690555]; sunitinib [PMID 31533062]; urethane [PMID 28818685].
ZNF490 is in a complex with G3BP1.